11 reactions in ModelSEED biochemistry, ordered through shared intermediates.

1. rxn00470 | L-ornithine carboxy-lyase (putrescine-forming) | Ornithine + H+ => CO2 + Putrescine | EC 4.1.1.17
2. rxn00856 | putrescine:2-oxoglutarate aminotransferase | 2-Oxoglutarate + Putrescine <=> L-Glutamate + 4-Aminobutanal | EC 2.6.1.29, 2.6.1.82; dG'0 0.7 +/- 0.5 kcal/mol (eQuilibrator)
3. rxn01851 | 4-aminobutanal:NAD+ 1-oxidoreductase | H2O + NAD + 4-Aminobutanal => NADH + 2 H+ + GABA | EC 1.2.1.-, 1.2.1.19, 1.2.1.3; dG'0 -11.2 +/- 0.6 kcal/mol (eQuilibrator)
4. rxn08603 | RXN0-3921.c | H2O + O2 + gamma-glutamyl-putrescine <=> NH3 + H2O2 + gamma-glutamyl-gamma-butyraldehyde
5. rxn05126 | R07417 | H2O + NAD + gamma-glutamyl-gamma-butyraldehyde => NADH + 2 H+ + gamma-Glutamyl-GABA | EC 1.2.1.-; dG'0 -8.6 +/- 0.4 kcal/mol (eQuilibrator)
6. rxn05128 | 4-(Glutamylamino)butanoate amidohydrolase | H2O + gamma-Glutamyl-GABA => L-Glutamate + GABA | EC 3.5.1.94
7. rxn05123 | glutamate putrescine ligase | ATP + L-Glutamate + Putrescine <=> ADP + Phosphate + H+ + gamma-L-Glutamylputrescine | EC 6.3.1.11; dG'0 -2.0 +/- 0.7 kcal/mol (eQuilibrator)
8. rxn05118 | R07408 | 4-Aminobutanal <=> H2O + H+ + 1-Pyrroline | EC 2.6.1.82
9. rxn05127 | R07418 | H2O + NADP + gamma-glutamyl-gamma-butyraldehyde => NADPH + 2 H+ + gamma-Glutamyl-GABA | EC 1.2.1.-; dG'0 -8.6 +/- 0.4 kcal/mol (eQuilibrator)
10. rxn26069 | RXN0-3922.c | H2O + gamma-glutamyl-gamma-butyraldehyde + NAD-P-OR-NOP <=> 2 H+ + gamma-Glutamyl-GABA + NADH-P-OR-NOP | EC 1.2.1.-
11. rxn41010 | unnamed reaction | ATP + L-Glutamate + Putrescine => ADP + Phosphate + H+ | EC 6.3.1.11

These steps belong to the MetaCyc pathway superpathway of ornithine degradation.
Classes: L-arginine Degradation; Amine and Polyamine Degradation; Proteinogenic Amino Acid Degradation; Amino Acid Degradation; Degradation/Utilization/Assimilation
Contained in: superpathway of L-arginine and L-ornithine degradation
Contains: putrescine biosynthesis III; putrescine degradation I; putrescine degradation II